Ligand: CCL15
Type: peptide

Targets:
1. CCR1 [CCR1] (agonist, full agonist, selective; pIC50 7.9; human; PMID 9346309)
2. CCR3 [CCR3] (agonist, full agonist; pIC50 8.6; human; PMID 9346309)